NMNAT3 (Homo sapiens): relations recorded in PathBank
Pathway Commons derived these pairs by rule from the database's reactions. Any PMIDs belong to those reactions, and may not test the pair.

NMNAT3 catalyses a step that precedes the step catalysed by ALDH6A1; ALDH7A1; DLD; HADH; HADHA; HADHB; HSD17B10; MDH2; NNT [PMID 1067423, 17402747].